Coexpression network analysis and model of cell wall synthesis in rice
Coordinated Activation of Cellulose and Repression of Lignin Biosynthesis Pathways in Rice. Madana M.R. Ambavaram, et al. Plant Physiol. 2011 Feb;155(2):916-931. PMC3032476, F5

Coexpression network analysis and model of cell wall synthesis in rice. The coexpression network connects TFs (triangles) to pathway gene targets (circles) through directed edges and TFs to each other through undirected edges. Positive and negative correlation edges are colored green and red, respectively. Nodes are labeled with the gene name/family and colored based on the direction of regulation in response to SHN expression (microarray data supplemented by qRT-PCR) with blue, yellow, and white for up-regulation, down-regulation, and no regulation, respectively. Genes tested for differential expression using qRT-PCR are denoted with thick orange borders. The outer rings of TFs are all positively coexpressed with each other; hence, all the green edges connecting them to each other have been removed for clarity. See Supplemental Table S1 for identifiers, names, and annotations of all the genes in the network. This network is provided in Supplemental File S1 and can be imported into Cytoscape.
